Pathway figure: Strategies to tackle RAS-mutated metastatic colorectal cancer
Paper: Strategies to tackle RAS-mutated metastatic colorectal cancer. G. Patelli, et al. ESMO Open. 2021 Jun;6(3):100156. PMC8167159, F2
Text mining of the figure suggests these Homo sapiens genes: PTEN, MTOR, MDM2, EGF, EGFR, CDK6, CDK4, CD47

Caption: Main therapeutic strategies targeting RAS-mutant metastatic colorectal cancer.Five therapeutic strategies targeting RAS-mutant metastatic colorectal cancer were identified and categorized by different pharmacodynamic interferences with the RAS signal: direct RAS targeting, targeting the MAPK pathway, harnessing RAS through immunotherapy combinations, RAS targeting through metabolic pathways, and other miscellaneous approaches. The main molecular targets are shown and grouped according to the most suitable anti-RAS therapeutic strategy. Created with BioRended.com.Bcl-XL, B-cell lymphoma-extra large; CDK, cyclin-dependent kinase; CTLA-4, cytotoxic T-lymphocyte-associated protein 4; DDR, DNA damage response and repair; EGFR, epidermal growth factor receptor; ERK, extracellular signal-regulated kinase; GF, growth factor; GDP, guanosine diphosphate; GTP, guanosine triphosphate; MAPK, mitogen-activated protein kinase; mCRC, metastatic colorectal cancer; MDM2, murine double minute 2; MGMT, O6-methylguanine-DNA methyl-transferase; mTOR, mammalian target of rapamycin; PARP, poly (ADP-ribose) polymerase; PD-1, programmed cell death protein 1; PD-L1, programmed death-ligand 1; PI3K, phosphatidylinositol 3-kinase; PTEN, phosphatase and tensin homolog; RTK, receptor tyrosine kinase; SHP2, Src homology region 2 domain-containing phosphatase-2; SOS1, sevenless homologue 1.
